Candidate Mus musculus genes, from OCR of the figure and alias matching: nd, pr, Prot, Pten

Caption: NRF2-mediated oxidative-stress response pathway that is involved with pituitary adenoma protein-mapping data. A gray label denotes an identified protein. The various shapes of nodes denote the different functions. A duplicated shape means this node contains multiple components. An arrow denotes the pathway direction. A line with a small circle denotes a biological result.
Paper: Signaling pathway networks mined from human pituitary adenoma proteomics data. Xianquan Zhan, et al. BMC Med Genomics. 2010;3:13-13. PMC2884164, F4
Pathway figure: NRF2-mediated oxidative-stress response pathway that is involved with pituitary adenoma protein-mapping data
